GDI2
Organism: Homo sapiens
Identifier: P50395
Protein name: Rab GDP dissociation inhibitor beta

Regulation collected from pathway and interaction resources:
PAK1 (Serine/threonine-protein kinase PAK 1) acts on GDI2 [PhosphoSite; PMID 33914026]
Signalling regulators without a cited paper, each activates GDI2: MAP4K2, PTK2B [Wang]
AR (Androgen receptor) regulates transcription of GDI2 [HTRIdb; PMID 20610535]
STAT6 (Signal transducer and activator of transcription 6) regulates transcription of GDI2 [PAZAR; PMID 21828071]
Phosphorylation at Thr248 by PAK1 [PhosphoSite]
Phosphorylation at Ser382 by PAK1 [PhosphoSite]
Binding partners, no direction known: RAB11A [HINT, HPRD, SPIKE; PMID 10512627, 35271311, 16189514]; RAB24 [HINT, IntAct, SPIKE; PMID 20562859, 33961781, 35271311]; RAB2A [HINT, HPRD, SPIKE; PMID 10512627, 35271311, 16189514]; RAB4A [HINT, HPRD, IntAct, SPIKE; PMID 10512627, 19570034, 33961781, 35271311, 16189514]; RAB5A [HINT, HPRD, SPIKE; PMID 10512627, 33961781, 35271311, 16189514]; RAB8A [HINT, HPRD, SPIKE; PMID 10512627, 25860027, 26824392, 29125462, 35271311, 16189514]; RAB9A [HINT, HPRD, SPIKE; PMID 10512627, 33961781, 35271311, 16189514]

Intercellular roles and location: ecm, intracellular
NetPath pathways: T Cell Receptor (TCR)